Peptidoglycan biosynthesis in Geobacillus stearothermophilus (strain DSM 13240 / CIP 106956 / 10)

Class: Cell wall biogenesis

Member: Peptidoglycan editing factor PgeF, gene pgeF, UniProt P84138, EC 3.5.-.-, 3.5.4.4, 2.4.2.1, 2.4.2.28
  adenosine + phosphate = alpha-D-ribose 1-phosphate + adenine [RHEA:27642] PMID:31978345
  inosine + phosphate = alpha-D-ribose 1-phosphate + hypoxanthine [RHEA:27646] PMID:31978345, PMID:40632566
  S-methyl-5'-thioadenosine + phosphate = 5-(methylsulfanyl)-alpha-D-ribose 1-phosphate + adenine [RHEA:11852] PMID:31978345
  adenosine + H2O + H(+) = inosine + NH4(+) [RHEA:24408] PMID:31978345
  Cofactors: Zn(2+)
  Location: Cytoplasm
  Evidence for the pathway: by similarity
